Reaction: dihydromonacolin L-[acyl-carrier protein] hydrolase
KEGG reaction R11187

[Equation]
Dihydromonacolin L-[acyl-carrier protein] + H2O <=> Acyl-carrier protein + Dihydromonacolin L acid

[Compounds]
  H2O (C00001, H2O)
  Acyl-carrier protein (C00229, HSR)
  Dihydromonacolin L acid (C20851, C19H32O4)
  Dihydromonacolin L-[acyl-carrier protein] (C21108, C19H31O3SR)

[Substrate-product pairs]
  Dihydromonacolin L acid / Dihydromonacolin L-[acyl-carrier protein] (RC00014)
  Acyl-carrier protein / Dihydromonacolin L-[acyl-carrier protein] (RC00039)

[Pathways]
  Biosynthesis of various other secondary metabolites (map00997)
  Metabolic pathways (map01100)
  Biosynthesis of secondary metabolites (map01110)

[Modules]
  Lovastatin biosynthesis, malonyl-CoA => lovastatin acid (M00893)

[Enzymes]
  dihydromonacolin L-[lovastatin nonaketide synthase] thioesterase (EC 3.1.2.31)

[Orthologs]
  dihydromonacolin L-[lovastatin nonaketide synthase] thioesterase (LOVG, K20985)

[Comment]
  Acy-carrier protein is acp domain of LOVB.

[Cross-references]
  RHEA: 11595
